Reaction class: C1b-C2b:*-*:C1c+C5a-C2b+C5a; C1c-C2b:O1a-*:C1a+C1b-C1a+C2b
KEGG reaction class RC00831 (atom-type changes at the reaction centre, the different atoms and the matched atoms)

Substrate-product pairs
* Crotonoyl-CoA / (S)-3-Hydroxybutanoyl-CoA
* But-2-enoyl-[acyl-carrier protein] / (3R)-3-Hydroxybutanoyl-[acyl-carrier protein]
* Crotonoyl-CoA / (R)-3-Hydroxybutanoyl-CoA
* Crotonoyl-CoA / 3-Hydroxybutanoyl-CoA

Reactions
* (S)-3-Hydroxybutanoyl-CoA <=> Crotonoyl-CoA + H2O (R03026)
* (3R)-3-Hydroxybutanoyl-[acyl-carrier protein] <=> But-2-enoyl-[acyl-carrier protein] + H2O (R04428)
* (R)-3-Hydroxybutanoyl-CoA <=> Crotonoyl-CoA + H2O (R03027)
* Crotonoyl-CoA + H2O <=> 3-Hydroxybutanoyl-CoA (R05595)

Pathways
* Fatty acid biosynthesis (rn00061)
* Fatty acid degradation (rn00071)
* Lysine degradation (rn00310)
* Benzoate degradation (rn00362)
* Tryptophan metabolism (rn00380)
* Aminobenzoate degradation (rn00627)
* Glyoxylate and dicarboxylate metabolism (rn00630)
* Butanoate metabolism (rn00650)
* Other carbon fixation pathways (rn00720)
* Metabolic pathways (rn01100)
* Biosynthesis of secondary metabolites (rn01110)
* Microbial metabolism in diverse environments (rn01120)
* Carbon metabolism (rn01200)
* Fatty acid metabolism (rn01212)

Orthologs
* fatty acid synthase, animal type [EC:2.3.1.85] (K00665)
* fatty acid synthase subunit beta, fungi type [EC:2.3.1.86] (K00668)
* enoyl-CoA hydratase [EC:4.2.1.17] (K01692)
* short-chain-enoyl-CoA hydratase [EC:4.2.1.150] (K01715)
* 3-hydroxyacyl-[acyl-carrier protein] dehydratase / trans-2-decenoyl-[acyl-carrier protein] isomerase [EC:4.2.1.59 5.3.3.14] (K01716)
* 3-hydroxyacyl-CoA dehydrogenase / enoyl-CoA hydratase / 3-hydroxybutyryl-CoA epimerase [EC:1.1.1.35 4.2.1.17 5.1.2.3] (K01782)
* 3-hydroxyacyl-CoA dehydrogenase / enoyl-CoA hydratase / 3-hydroxybutyryl-CoA epimerase / enoyl-CoA isomerase [EC:1.1.1.35 4.2.1.17 5.1.2.3 5.3.3.8] (K01825)
* 3-hydroxyacyl-[acyl-carrier-protein] dehydratase [EC:4.2.1.59] (K02372)
* enoyl-CoA hydratase [EC:4.2.1.17] (K07511)
* enoyl-CoA hydratase / 3-hydroxyacyl-CoA dehydrogenase / 3,2-trans-enoyl-CoA isomerase [EC:4.2.1.17 1.1.1.35 5.3.3.8] (K07514)
* enoyl-CoA hydratase / long-chain 3-hydroxyacyl-CoA dehydrogenase [EC:4.2.1.17 1.1.1.211] (K07515)
* enoyl-CoA hydratase/3-hydroxyacyl-CoA dehydrogenase [EC:4.2.1.17 1.1.1.35 1.1.1.211] (K10527)
* fatty acid synthase, bacteria type [EC:2.3.1.-] (K11533)
* enoyl-CoA hydratase [EC:4.2.1.17] (K13767)
* enoyl-CoA hydratase / 3-hydroxyacyl-CoA dehydrogenase [EC:4.2.1.17 1.1.1.35] (K15016)
* UDP-3-O-[3-hydroxymyristoyl] N-acetylglucosamine deacetylase / 3-hydroxyacyl-[acyl-carrier-protein] dehydratase [EC:3.5.1.108 4.2.1.59] (K16363)
* 3-hydroxybutyryl-CoA dehydratase [EC:4.2.1.55] (K17865)
* 3-hydroxyacyl-thioester dehydratase, animal type [EC:4.2.1.-] (K22540)
* 3-hydroxyacyl-thioester dehydratase, fungi type [EC:4.2.1.-] (K22541)
